Spermidine biosynthesis in Acetivibrio thermocellus (strain ATCC 27405 / DSM 1237 / JCM 9322 / NBRC 103400 / NCIMB 10682 / NRRL B-4536 / VPI 7372) (Clostridium thermocellum)

Class: Amine and polyamine biosynthesis

Sub-pathway: spermidine from putrescine
Step 1 of 1: Polyamine aminopropyltransferase, gene speE (Cthe_0694), UniProt A3DDA0, EC 2.5.1.16
  S-adenosyl 3-(methylsulfanyl)propylamine + putrescine = S-methyl-5'-thioadenosine + spermidine + H(+) [RHEA:12721]
  Location: Cytoplasm
  Function: Catalyzes the irreversible transfer of a propylamine group from the amino donor S-adenosylmethioninamine (decarboxy-AdoMet) to putrescine (1,4-diaminobutane) to yield spermidine.
  Evidence for the pathway: by sequence model
